Organism: Saccharomyces cerevisiae S288C
Source: CYC2008 curated catalogue

Subunits:
MEI5
SAE3

Method: Affinity Capture-Western
References: PMID 15620352

Complex: Mei5p/Sae3p complex